Protein: Cox4i1 (cytochrome c oxidase subunit 4I1)
Species: Mus musculus
Database: PhosphoSitePlus regulatory sites
Protein type: EC 1.9.3.1; Energy Metabolism - oxidative phosphorylation; Membrane protein, integral; Mitochondrial; Oxidoreductase
UniProt: P19783

Modified sites with a known effect (1):
- S58 phosphorylation: HVTMLSAsQKALKEK | domain COX4 | function: molecular association, regulation; enzymatic activity, induced | process: cell growth, induced | note: phosphorylation of this site prevents ATP binding | PMID 21641552
